FGFR4 (fibroblast growth factor receptor 4)
Homo sapiens, Phospho.ELM

Substrates and sites (1):
- FGFR4 (fibroblast growth factor receptor 4): Y754
